A drug

Properties
  Source: Foeniculum vulgare, Illicium verum
  Component: Anethole, Estragole, d-Fenchone, d-,l-Limonene, alpha-Pinene, beta-Pinene, Camphene, gamma-Terpinene, p-Cymene, Camphor, Anisaldehyde, Phenylpropanoid, Phenylpropanoid glycoside, Benzyl alcohol, Benzyl alcohol glycoside, Phenylethanoid, Phenylethanoid glycoside, Anethole glycol glycoside, Monoterpenoid glycoside

Efficacy
  Pharmaceutic aid (flavor)

Name of this drug: Fennel oil (JP18/NF)
KEGG drug D04154
Also called: Fennel oil, bitter

Classification
  Therapeutic category of drugs in Japan > 7  Agents not mainly for therapeutic purpose > 71  Dispensing medicines > 714  Flavorings, deodorants, coloring agents > 7143  Herbal medicines
  Classification of Japanese OTC drugs > Agents for nervous and sensory systems > 02 Cold remedy (external use)
  Risk category of Japanese OTC drugs > Third-class OTC drugs > Crude drugs > Fennel oil
  Crude drugs > Dicot plants: asterids > Apiaceae (carrot family)
  Drugs listed in the Japanese Pharmacopoeia > Crude drugs

Comment
  Apiaceae (carrot family) Fennel oil
  Major component: Anethole
  Therapeutic category: 7143
  Product: D04154<JP>

Cross-references
  CAS: 8006-84-6
  PubChem: 17398031
  NIKKAJI: J209.172K
  » Japanese version   » Back
